A KEGG ortholog group

Functional classification:
KEGG Orthology (KO) > Brite Hierarchies > Protein families: genetic information processing > Ubiquitin system
Ubiquitin system > Ubiquitin ligases (E3) > Multi subunit Ring-finger type E3 > SCF complex > Target recognizing subunit (F-box)

Name of this ortholog: F-box and leucine-rich repeat protein 16
KEGG ortholog K10282
Symbol: FBXL16

Genes in model organisms:
Homo sapiens (human): FBXL16
Mus musculus (house mouse): Fbxl16
Drosophila melanogaster (fruit fly): CG32085
Rattus norvegicus (rat): Fbxl16
Danio rerio (zebrafish): fbxl16

References:
Sato K et al. FBXL16 is a novel E2F1-regulated gene commonly upregulated in p16INK4A- and p14ARF-silenced HeLa cells. Int J Oncol 36:479-90 (2010) doi:10.3892/ijo_00000522
